Inositol phosphate metabolism (pathway)

ModelSEED model template for mycobacteria. Each reaction is followed by the functional roles that bring it into a model.

H2O + Inositol 1,3-bisphosphate <=> Phosphate + Inositol 1-phosphate (rxn02388; conditional)
H2O + Inositol 1-phosphate => Phosphate + L-Inositol (rxn00881; conditional)
  requires: Inositol-1-monophosphatase (EC 3.1.3.25)
ATP + L-Inositol <=> ADP + H+ + Inositol 1-phosphate (rxn00878; conditional)
ATP + Inositol 3,4,5,6-tetrakisphosphate <=> ADP + H+ + Inositol 1,3,4,5,6-pentakisphosphate (rxn02490; conditional)
ATP + Inositol 1,3,4,6-tetrakisphosphate <=> ADP + H+ + Inositol 1,3,4,5,6-pentakisphosphate (rxn02489; conditional)
ATP + Inositol 1,4,5,6-tetrakisphosphate <=> ADP + H+ + Inositol 1,3,4,5,6-pentakisphosphate (rxn04041; conditional)
  requires: inositol-polyphosphate multikinase (EC 2.7.1.151)
ATP + 5-Dehydro-2-deoxy-D-gluconate <=> ADP + H+ + DKHP (rxn03023; conditional)
  requires: 5-dehydro-2-deoxygluconokinase (EC 2.7.1.92)
DKHP <=> Glycerone-phosphate + 3-Oxopropanoate (rxn01176; conditional)
  requires: 5-keto-2-deoxy-D-gluconate-6 phosphate aldolase [form 2] (EC 4.1.2.29) OR 5-keto-2-deoxy-D-gluconate-6 phosphate aldolase (EC 4.1.2.29)
D-glucose-6-phosphate <=> Inositol 3-phosphate (rxn05072; conditional)
H2O + Inositol 3-phosphate => Phosphate + L-Inositol (rxn00883; conditional)
  requires: Inositol-1-monophosphatase (EC 3.1.3.25)
NAD + L-Inositol <=> NADH + H+ + 2-Inosose (rxn00879; conditional)
  requires: Myo-inositol 2-dehydrogenase (EC 1.1.1.18) OR inositol 2-dehydrogenase (EC 1.1.1.18)
2-Inosose => H2O + DKDI (rxn02007; conditional)
  requires: Inosose dehydratase (EC 4.2.1.44)
ATP + 1-Phosphatidyl-1D-myo-inositol 5-phosphate <=> ADP + H+ + Phosphatidylinositol-4,5-bisphosphate (rxn06977; conditional)
  requires: 1-phosphatidylinositol-5-phosphate 4-kinase (EC 2.7.1.149)
H2O + Phosphatidylinositol-4,5-bisphosphate <=> Phosphate + Phosphatidylinositol 4-phosphate (rxn06682; conditional)
ATP + Phosphatidylinositol 4-phosphate <=> ADP + H+ + Phosphatidylinositol-4,5-bisphosphate (rxn06389; conditional)
ATP + Phosphatidylinositol-4,5-bisphosphate <=> ADP + H+ + Phosphatidylinositol-3,4,5-trisphosphate (rxn06721; conditional)
H2O + Phosphatidylinositol-3,4,5-trisphosphate <=> Phosphate + Phosphatidylinositol-4,5-bisphosphate (rxn06716; conditional)
5-Deoxy glucuronic acid <=> DKH (rxn12146; conditional)
  requires: 5-deoxy-glucuronate isomerase (EC 5.3.1.-)
H2O + DKDI => H+ + 5-Deoxy glucuronic acid (rxn12147; conditional)
  requires: Epi-inositol hydrolase (EC 3.7.1.-)
alpha-D-Glucose 6-phosphate <=> Inositol 3-phosphate (rxn15668; gapfilling)
CTP + H+ + Inositol 3-phosphate <=> PPi + CDP-1L-myo-inositol (rxn16512; gapfilling)
Inositol 3-phosphate + CDP-1L-myo-inositol => CMP + H+ + Bis(1L-myo-inositol)-3,1'-phosphate 1-phosphate (rxn16513; gapfilling)
beta-D-Glucose 6-phosphate <=> Inositol 3-phosphate (rxn15669; gapfilling)
NAD + D-chiro-Inositol <=> NADH + H+ + 1-Keto-D-chiro-inositol (rxn16798; gapfilling)
1-Keto-D-chiro-inositol <=> 2-Inosose (rxn16799; gapfilling)
NAD + scyllo-Inositol <=> NADH + H+ + 2-Inosose (rxn16800; gapfilling)
NADP + scyllo-Inositol <=> NADPH + H+ + 2-Inosose (rxn16801; gapfilling)
H2O + Inositol 4-phosphate => Phosphate + L-Inositol (rxn00882; conditional)
  requires: Inositol-1-monophosphatase (EC 3.1.3.25)
S-Adenosyl-L-methionine + L-Inositol <=> S-Adenosyl-homocysteine + H+ + 1-O-Methyl-myo-inositol (rxn00884; conditional)
S-Adenosyl-L-methionine + L-Inositol <=> S-Adenosyl-homocysteine + H+ + 3-O-Methyl-myo-inositol (rxn00885; conditional)
H2O + Inositol 1,4-bisphosphate <=> Phosphate + Inositol 4-phosphate (rxn02434; conditional)
H2O + Ins(1,4,5)P3 <=> Phosphate + Inositol 1,4-bisphosphate (rxn02435; conditional)
H2O + Inositol 1,3,4-trisphosphate <=> Phosphate + Inositol 3,4-bisphosphate (rxn02455; conditional)
H2O + Inositol 3,4-bisphosphate <=> Phosphate + Inositol 3-phosphate (rxn03035; conditional)
ATP + Inositol 1,3,4-trisphosphate <=> ADP + H+ + Inositol 1,3,4,5-tetrakisphosphate (rxn02456; conditional)
H2O + Inositol 1,3,4,5-tetrakisphosphate <=> Phosphate + Inositol 1,3,4-trisphosphate (rxn02458; conditional)
ATP + Inositol 1,3,4-trisphosphate <=> ADP + H+ + Inositol 1,3,4,6-tetrakisphosphate (rxn02457; conditional)
ATP + Ins(1,4,5)P3 <=> ADP + H+ + Inositol 1,3,4,5-tetrakisphosphate (rxn02460; conditional)
H2O + Inositol 1,3,4,5-tetrakisphosphate <=> Phosphate + Ins(1,4,5)P3 (rxn02461; conditional)
ATP + Ins(1,4,5)P3 <=> ADP + H+ + Inositol 1,4,5,6-tetrakisphosphate (rxn04040; conditional)
  requires: inositol-polyphosphate multikinase (EC 2.7.1.151)
ATP + 1-Phosphatidyl-myo-inositol <=> ADP + H+ + Phosphatidylinositol 4-phosphate (rxn06365; conditional)
  requires: 1-phosphatidylinositol 4-kinase (EC 2.7.1.67)
ATP + Phosphatidylinositol 4-phosphate <=> ADP + H+ + 1-Phosphatidyl-1D-myo-inositol 3,4-bisphosphate (rxn06972; conditional)
H2O + 1-Phosphatidyl-1D-myo-inositol 3,4-bisphosphate <=> Phosphate + 1-Phosphatidyl-1D-myo-inositol 3-phosphate (rxn07230; conditional)
H2O + 1-Phosphatidyl-1D-myo-inositol 3-phosphate <=> Phosphate + 1-Phosphatidyl-myo-inositol (rxn06367; conditional)
ATP + 1-Phosphatidyl-myo-inositol <=> ADP + H+ + 1-Phosphatidyl-1D-myo-inositol 3-phosphate (rxn06366; conditional)
ATP + 1-Phosphatidyl-1D-myo-inositol 3-phosphate <=> ADP + H+ + 1-Phosphatidyl-1D-myo-inositol 3,5-bisphosphate (rxn06976; conditional)
2 ATP + 1-Phosphatidyl-1D-myo-inositol 3-phosphate <=> 2 ADP + 2 H+ + Phosphatidylinositol-3,4,5-trisphosphate (rxn11999; gapfilling)
H2O + Phosphatidylinositol-3,4,5-trisphosphate => Phosphate + 1-Phosphatidyl-1D-myo-inositol 3,4-bisphosphate (rxn16668; gapfilling)